beta Carotene
Rattus norvegicus, Comparative Toxicogenomics Database, MeSH D019207

Interactions in context:
- Ascorbic Acid inhibits the reaction [Oxidants inhibits the reaction [BCO1 protein results in increased oxidation of beta Carotene]] (PMID 9526112)
- BCO1 protein results in increased oxidation of beta Carotene (PMID 9526112)
- Oxidants inhibits the reaction [BCO1 protein results in increased oxidation of beta Carotene] (PMID 9526112)
- Vitamin E inhibits the reaction [Oxidants inhibits the reaction [BCO1 protein results in increased oxidation of beta Carotene]] (PMID 9526112)
- [Ascorbic Acid co-treated with beta Carotene co-treated with alpha-Tocopherol co-treated with Sodium Selenite] inhibits the reaction [Galactosamine results in increased activity of CAT protein] (PMID 31022331)
- beta Carotene inhibits the reaction [cholestane-3,5,6-triol results in decreased activity of CAT protein] (PMID 9306888)
- beta Carotene inhibits the reaction [Indomethacin results in decreased expression of CAT protein] (PMID 12500499)
- beta Carotene inhibits the reaction [Hydrogen Peroxide results in decreased expression of GJA1 mRNA] (PMID 27154496)
- beta Carotene inhibits the reaction [Hydrogen Peroxide results in increased phosphorylation of GJA1 protein] (PMID 27154496)
- beta Carotene inhibits the reaction [2-amino-1-methyl-6-phenylimidazo(4,5-b)pyridine results in increased mutagenesis of HPRT1 gene] (PMID 12467141)
- [alpha-Tocopherol co-treated with beta Carotene co-treated with Ascorbic Acid co-treated with Zinc co-treated with Sodium Selenite] results in decreased expression of IGFBP5 mRNA (PMID 23859036)
- beta Carotene inhibits the reaction [Hydrogen Peroxide results in increased phosphorylation of MAPK1 protein] (PMID 27154496)
- beta Carotene inhibits the reaction [Hydrogen Peroxide results in increased phosphorylation of MAPK3 protein] (PMID 27154496)
- [alpha-Tocopherol co-treated with beta Carotene co-treated with Ascorbic Acid co-treated with Zinc co-treated with Sodium Selenite] results in decreased expression of MKI67 mRNA (PMID 23859036)
- [Ascorbic Acid co-treated with beta Carotene co-treated with alpha-Tocopherol co-treated with Sodium Selenite] inhibits the reaction [Galactosamine results in increased activity of MPO protein] (PMID 31022331)
- [Ascorbic Acid co-treated with Vitamin E co-treated with beta Carotene co-treated with Copper] inhibits the reaction [Streptozocin results in increased expression of NOS2 mRNA] (PMID 18779489)
- [alpha-Tocopherol co-treated with beta Carotene co-treated with Ascorbic Acid co-treated with Zinc co-treated with Sodium Selenite] results in decreased expression of PDGFRB mRNA (PMID 23859036)
- [alpha-Tocopherol co-treated with beta Carotene co-treated with Ascorbic Acid co-treated with Zinc co-treated with Sodium Selenite] results in decreased expression of PDGFRB protein (PMID 23859036)
- [alpha-Tocopherol co-treated with beta Carotene co-treated with Ascorbic Acid co-treated with Zinc co-treated with Sodium Selenite] results in decreased expression of SOD2 mRNA (PMID 23859036)
- [Ascorbic Acid co-treated with Vitamin E co-treated with beta Carotene co-treated with Copper] inhibits the reaction [Streptozocin results in decreased expression of SOD2 mRNA] (PMID 18779489)
- [Ascorbic Acid co-treated with Vitamin E co-treated with beta Carotene co-treated with Copper] inhibits the reaction [Streptozocin results in decreased expression of SOD2 protein] (PMID 18779489)

Effects on cell and tissue processes:
- beta Carotene inhibits the reaction [Hydrogen Peroxide results in increased cell death], in Liver, Epithelial Cells, Cell Line (PMID 27154496)
- beta Carotene results in increased cell death, in Liver, Epithelial Cells, Cell Line (PMID 27154496)
- [Ascorbic Acid co-treated with beta Carotene co-treated with alpha-Tocopherol co-treated with Sodium Selenite co-treated with Galactosamine] results in increased glutathione biosynthetic process, in Brain (PMID 31022331)
- [Ascorbic Acid co-treated with beta Carotene co-treated with alpha-Tocopherol co-treated with Sodium Selenite] inhibits the reaction [Galactosamine results in increased glutathione peroxidase activity], in Brain (PMID 31022331)
- [Ascorbic Acid co-treated with beta Carotene co-treated with alpha-Tocopherol co-treated with Sodium Selenite] inhibits the reaction [Galactosamine results in increased lactate dehydrogenase activity], in Brain (PMID 31022331)
- beta Carotene inhibits the reaction [Doxorubicin promotes the reaction [[NADP co-treated with Iron] results in increased membrane lipid catabolic process]], in Microsomes, Liver (PMID 3169265)
- beta Carotene inhibits the reaction [NADP results in increased membrane lipid catabolic process], in Epidermis, Microsomes (PMID 6619568)
- beta Carotene results in decreased membrane lipid catabolic process, in Liver, Microsomes (PMID 2543512)
- [Quercetin co-treated with beta Carotene co-treated with Luteolin] inhibits the reaction [dinitrophenyl-bovine serum albumin results in increased positive regulation of basophil degranulation], in Basophils, Cell Line, Tumor (PMID 31751647)
- [Ascorbic Acid co-treated with beta Carotene co-treated with alpha-Tocopherol co-treated with Sodium Selenite] inhibits the reaction [Galactosamine results in increased superoxide dismutase activity], in Brain (PMID 31022331)
